SDC1 (Homo sapiens): relations recorded in PhosphoSitePlus

SDC1 has its phosphorylation controlled by SRC [PMID 18180459, 19228696, 19901323, 20190765, 20736484, 25159151 and 3 more].